# ZNF451
Organism: Homo sapiens
Identifier: Q9Y4E5
Protein name: E3 SUMO-protein ligase ZNF451

Regulation collected from pathway and interaction resources:
AR (Androgen receptor) regulates transcription of ZNF451 [HTRIdb; PMID 20610535]
E2F4 (Transcription factor E2F4) regulates transcription of ZNF451 [HTRIdb, JASPAR, PAZAR, DoRothEA confidence C; PMID 17531812]
E2F6 (Transcription factor E2F6) induces transcription of ZNF451 [HOCOMOCO, HTRI, HTRIdb, JASPAR, DoRothEA confidence C; PMID 12909625]
FOXP3 (Forkhead box protein P3) regulates transcription of ZNF451 [HTRIdb; PMID 20554955]
MYC (Myc proto-oncogene protein) induces transcription of ZNF451 [DoRothEA-A, HTRI, HTRIdb, RegNetwork, TRED, DoRothEA confidence A; PMID 12747840]
Binding partners, no direction known: CALCOCO2 [HPRD, SPIKE; PMID 16189514, 17145710]; CREB1 [SPIKE; PMID 20936779]; FXR2 [HPRD, SPIKE; PMID 16189514, 16713569]; PRPF40A [HPRD, SPIKE; PMID 15231748, 16713569]; RAP1GDS1 [HPRD, SPIKE; PMID 16189514]; RNF40 [HPRD, SPIKE; PMID 16189514]; SNIP1 [HPRD, SPIKE; PMID 15231748]; TOP2A [BioGRID, HINT; PMID 37047518, 33961781, 35271311]; UBE2I [DIP, HINT, HPRD, IntAct, Lit-BM-17, SPIKE; PMID 26524493, 18656483, 26524494, 16189514, 20936779, 21516116, 31515488, 16713569]

Intercellular roles and location: intracellular